Organisms with evidence: Escherichia coli str. K-12 substr. MG1655
Source: MetaCyc

Reaction steps:
1. MoO2-molybdopterin cofactor + CTP + H+ => cytidylyl molybdenum cofactor + diphosphate (EC 2.7.7.76)
   enzyme: molybdenum cofactor cytidylyltransferase [Escherichia coli], encoded by mocA (b2877); cofactors: Mg2+

Genes (1): mocA

This is the pathway cytidylyl molybdenum cofactor biosynthesis

Identifier: PWY-6476
Synonyms: MCD biosynthesis; molybdopterin cytosine dinucleotide biosynthesis
Pathway class: Molybdenum-Containing Cofactor Biosynthesis
Linked pathways: MoO2(OH)-molybdopterin cofactor -> molybdenum cofactor biosynthesis
Expected taxonomic range: Bacteria
